Curated chemical-gene interactions, Comparative Toxicogenomics Database
Organism: organism not stated

Effects on cell and tissue processes:
- the compound results in decreased Notch receptor processing, ligand-dependent (PMID 32853627)

Compound: 24-diamino-5-phenylthiazole (MeSH C000612000)
